MNXR187178: flavin-containing monooxygenase

Reaction: H(+) (MNXM1) + O2 (MNXM735438) + NADPH (MNXM738702) + methamphetamine (MNXM95287) = NADP(+) (MNXM5) + N-methyl-N-[(2S)-1-phenylpropan-2-yl]hydroxylamine (MNXM818880) + H2O (WATER)
Mass and charge balanced.
Compounds:
- H(+) (MNXM1; mnx:PROTON), H, charge 1, SMILES [H+]
- O2 (MNXM735438; chebi:15379), O2, charge 0, SMILES O=O
- NADPH (MNXM738702; chebi:57783), C21H26N7O17P3, charge -4, SMILES NC(=O)C1=CN([C@@H]2O[C@H](COP(=O)([O-])OP(=O)([O-])OC[C@H]3O[C@@H](N4C=NC5=C4N=CN=C5N)[C@H](OP(=O)([O-])[O-])[C@@H]3O)[C@@H](O)[C@H]2O)C=CC1
- methamphetamine (MNXM95287; chebi:6809), C10H15N, charge 0, SMILES CN[C@@H](C)CC1=CC=CC=C1
- NADP(+) (MNXM5; chebi:58349), C21H25N7O17P3, charge -3, SMILES NC(=O)C1=CC=C[N+]([C@@H]2O[C@H](COP(=O)([O-])OP(=O)([O-])OC[C@H]3O[C@@H](N4C=NC5=C4N=CN=C5N)[C@H](OP(=O)([O-])[O-])[C@@H]3O)[C@@H](O)[C@H]2O)=C1
- N-methyl-N-[(2S)-1-phenylpropan-2-yl]hydroxylamine (MNXM818880; metacycM:CPD-20961), C10H15NO, charge 0, SMILES C[C@@H](CC1=CC=CC=C1)N(C)O
- H2O (WATER; mnx:WATER), H2O, charge 0, SMILES [H]O[H]
EC numbers: 1.14.13.8 (flavin-containing monooxygenase)

The same reaction in each source database:
- MetaCyc RXN-19393: methamphetamine + dioxygen + NADPH => N-methyl-N-[(2S)-1-phenylpropan-2-yl]hydroxylamine + H2O + NADP+
- ModelSEED rxn46958: NADPH + O2 + Methamphetamine = H2O + NADP + N-methyl-N-[(2S)-1-phenylpropan-2-yl]hydroxylamine
